RABIF
Organism: Homo sapiens
Identifier: P47224
Protein name: Guanine nucleotide exchange factor MSS4

Regulation collected from pathway and interaction resources:
1. Transcription factors without a cited paper, each regulates transcription of RABIF: E2F4 [ARACNe-GTEx, PAZAR, RegNetwork, TRED, DoRothEA confidence A]
2. Binding partners, no direction known: ITGA3 [HPRD, LMPID; PMID 10094488]; KYAT3 [HPRD, SPIKE; PMID 16169070]; LAMTOR5 [HPRD, SPIKE; PMID 16169070]; RAB1A [HINT, HuRI, IntAct; PMID 12788069, 33961781, 32296183]; RAB1B [HINT, HuRI, IntAct; PMID 33961781, 35271311, 32296183]; RAB3A [BioGRID, HINT, HPRD, HuRI, IntAct; PMID 9013620, 33961781, 25416956, 32296183]; RAB3B [HINT, HuRI, IntAct; PMID 33961781, 32296183]; RAB8A [HINT, HPRD, IntAct, Lit-BM-17, SPIKE; PMID 16541104, 26824392, 29125462, 33961781]; UTP14A [HPRD, SPIKE; PMID 16169070]

Intercellular roles and location: intracellular